(9Z)-heptadecenoyl-CoA (cpd40426) in ModelSEED biochemistry

formula C38H62N7O17P3S, charge -4; SMILES CCCCCCC/C=C\CCCCCCCC(=O)SCCNC(=O)CCNC(=O)[C@H](O)C(C)(C)COP(=O)([O-])OP(=O)([O-])OC[C@H]1O[C@@H](n2cnc3c(N)ncnc32)[C@H](O)[C@@H]1OP(=O)([O-])[O-]; InChIKey QVENOJALUCULON-VYZXCZBTSA-J

Synonyms: (9Z)-heptadecenoyl-coenzyme A; 3'-phosphoadenosine 5'-{3-[(3R)-4-({3-[(2-{[(9Z)-heptadec-9-enoyl]sulfanyl}ethyl)amino]-3-oxopropyl}amino)-3-hydroxy-2,2-dimethyl-4-oxobutyl] dihydrogen diphosphate}; 3'-phosphonatoadenosine 5'-{3-[(3R)-4-({3-[(2-{[(9Z)-heptadec-9-enoyl]sulfanyl}ethyl)amino]-3-oxopropyl}amino)-3-hydroxy-2,2-dimethyl-4-oxobutyl] diphosphate}

ChEBI 74308

Formed in:
- O2 + 2 H+ + heptadecanoyl-CoA + 2 Fe(II)-[cytochrome b5] <=> 2 H2O + (9Z)-heptadecenoyl-CoA + 2 Fe(III)-[cytochrome b5] (rxn50579)
Consumed in:
- O2 + 2 H+ + (9Z)-heptadecenoyl-CoA + 2 Fe(II)-[cytochrome b5] <=> 2 H2O + (9Z,12Z)-heptadecadienoyl-CoA + 2 Fe(III)-[cytochrome b5] (rxn51501)